Ionomycin (part 1 of 18)
Oryctolagus cuniculus, Comparative Toxicogenomics Database, MeSH D015759

Interactions in context:
- [Tetradecanoylphorbol Acetate co-treated with Ionomycin] results in decreased expression of A1BG mRNA (PMID 25613284)
- [Tetradecanoylphorbol Acetate co-treated with Ionomycin] results in increased expression of A4GALT mRNA (PMID 25613284)
- [Tetradecanoylphorbol Acetate co-treated with Ionomycin] results in increased expression of AAAS mRNA (PMID 25613284)
- [Tetradecanoylphorbol Acetate co-treated with Ionomycin] results in increased expression of AADAT mRNA (PMID 25613284)
- [Tetradecanoylphorbol Acetate co-treated with Ionomycin] results in decreased expression of AAMP mRNA (PMID 25613284)
- [Tetradecanoylphorbol Acetate co-treated with Ionomycin] results in increased expression of AARS1 mRNA (PMID 25613284)
- [Tetradecanoylphorbol Acetate co-treated with Ionomycin] results in decreased expression of AASDH mRNA (PMID 25613284)
- [Tetradecanoylphorbol Acetate co-treated with Ionomycin] results in increased expression of AASDHPPT mRNA (PMID 25613284)
- [Tetradecanoylphorbol Acetate co-treated with Ionomycin] results in increased expression of AATF mRNA (PMID 25613284)
- [Tetradecanoylphorbol Acetate co-treated with Ionomycin] results in decreased expression of ABCA1 mRNA (PMID 25613284)
- [Tetradecanoylphorbol Acetate co-treated with Ionomycin] results in decreased expression of ABCA3 mRNA (PMID 25613284)
- [Tetradecanoylphorbol Acetate co-treated with Ionomycin] results in decreased expression of ABCA5 mRNA (PMID 25613284)
- [Tetradecanoylphorbol Acetate co-treated with Ionomycin] affects the expression of ABCB1 mRNA (PMID 25613284)
- [Tetradecanoylphorbol Acetate co-treated with Ionomycin] results in decreased expression of ABCB4 mRNA (PMID 25613284)
- [Tetradecanoylphorbol Acetate co-treated with Ionomycin] results in increased expression of ABCB6 mRNA (PMID 25613284)
- [Tetradecanoylphorbol Acetate co-treated with Ionomycin] results in increased expression of ABCB7 mRNA (PMID 25613284)
- [Tetradecanoylphorbol Acetate co-treated with Ionomycin] results in decreased expression of ABCC1 mRNA (PMID 25613284)
- [Tetradecanoylphorbol Acetate co-treated with Ionomycin] results in decreased expression of ABCC3 mRNA (PMID 25613284)
- [Tetradecanoylphorbol Acetate co-treated with Ionomycin] results in decreased expression of ABCC4 mRNA (PMID 25613284)
- [Tetradecanoylphorbol Acetate co-treated with Ionomycin] results in decreased expression of ABCC5 mRNA (PMID 25613284)
- [Tetradecanoylphorbol Acetate co-treated with Ionomycin] results in decreased expression of ABCC8 mRNA (PMID 25613284)
- [Tetradecanoylphorbol Acetate co-treated with Ionomycin] results in increased expression of ABCD3 mRNA (PMID 25613284)
- [Tetradecanoylphorbol Acetate co-treated with Ionomycin] results in increased expression of ABCE1 mRNA (PMID 25613284)
- [Tetradecanoylphorbol Acetate co-treated with Ionomycin] results in increased expression of ABCF2 mRNA (PMID 25613284)
- [Tetradecanoylphorbol Acetate co-treated with Ionomycin] results in decreased expression of ABCG1 mRNA (PMID 25613284)
- [Tetradecanoylphorbol Acetate co-treated with Ionomycin] results in decreased expression of ABCG4 mRNA (PMID 25613284)
- [Tetradecanoylphorbol Acetate co-treated with Ionomycin] results in increased expression of ABHD10 mRNA (PMID 25613284)
- [Tetradecanoylphorbol Acetate co-treated with Ionomycin] results in increased expression of ABHD11 mRNA (PMID 25613284)
- [Tetradecanoylphorbol Acetate co-treated with Ionomycin] results in decreased expression of ABHD12 mRNA (PMID 25613284)
- [Tetradecanoylphorbol Acetate co-treated with Ionomycin] results in increased expression of ABHD17B mRNA (PMID 25613284)
- [Tetradecanoylphorbol Acetate co-treated with Ionomycin] results in decreased expression of ABHD4 mRNA (PMID 25613284)
- [Tetradecanoylphorbol Acetate co-treated with Ionomycin] results in decreased expression of ABHD5 mRNA (PMID 25613284)
- [Tetradecanoylphorbol Acetate co-treated with Ionomycin] results in decreased expression of ABI3 mRNA (PMID 25613284)
- [Tetradecanoylphorbol Acetate co-treated with Ionomycin] results in increased expression of ABITRAM mRNA (PMID 25613284)
- [Tetradecanoylphorbol Acetate co-treated with Ionomycin] results in decreased expression of ABLIM1 mRNA (PMID 25613284)
- [Tetradecanoylphorbol Acetate co-treated with Ionomycin] results in decreased expression of ABR mRNA (PMID 25613284)
- [Tetradecanoylphorbol Acetate co-treated with Ionomycin] results in increased expression of ABRAXAS1 mRNA (PMID 25613284)
- [Tetradecanoylphorbol Acetate co-treated with Ionomycin] results in increased expression of ABT1 mRNA (PMID 25613284)
- [Tetradecanoylphorbol Acetate co-treated with Ionomycin] results in increased expression of ABTB2 mRNA (PMID 25613284)
- [Tetradecanoylphorbol Acetate co-treated with Ionomycin] results in decreased expression of ABTB3 mRNA (PMID 25613284)
- [Tetradecanoylphorbol Acetate co-treated with Ionomycin] results in decreased expression of ACAA1 mRNA (PMID 25613284)
- [Tetradecanoylphorbol Acetate co-treated with Ionomycin] results in increased expression of ACAD10 mRNA (PMID 25613284)
- [Tetradecanoylphorbol Acetate co-treated with Ionomycin] results in increased expression of ACAD9 mRNA (PMID 25613284)
- [Tetradecanoylphorbol Acetate co-treated with Ionomycin] results in increased expression of ACADL mRNA (PMID 25613284)
- [Tetradecanoylphorbol Acetate co-treated with Ionomycin] results in increased expression of ACADS mRNA (PMID 25613284)
- [Tetradecanoylphorbol Acetate co-treated with Ionomycin] results in increased expression of ACADSB mRNA (PMID 25613284)
- [Tetradecanoylphorbol Acetate co-treated with Ionomycin] results in decreased expression of ACADVL mRNA (PMID 25613284)
- [Tetradecanoylphorbol Acetate co-treated with Ionomycin] results in decreased expression of ACAP1 mRNA (PMID 25613284)
- [Tetradecanoylphorbol Acetate co-treated with Ionomycin] results in decreased expression of ACAP2 mRNA (PMID 25613284)
- [Tetradecanoylphorbol Acetate co-treated with Ionomycin] results in decreased expression of ACAT1 mRNA (PMID 25613284)
- [Tetradecanoylphorbol Acetate co-treated with Ionomycin] results in increased expression of ACAT2 mRNA (PMID 25613284)
- [Tetradecanoylphorbol Acetate co-treated with Ionomycin] results in decreased expression of ACBD5 mRNA (PMID 25613284)
- [Tetradecanoylphorbol Acetate co-treated with Ionomycin] results in increased expression of ACBD6 mRNA (PMID 25613284)
- [Tetradecanoylphorbol Acetate co-treated with Ionomycin] results in decreased expression of ACE mRNA (PMID 25613284)
- [Tetradecanoylphorbol Acetate co-treated with Ionomycin] results in decreased expression of ACER3 mRNA (PMID 25613284)
- [Tetradecanoylphorbol Acetate co-treated with Ionomycin] results in increased expression of ACKR3 mRNA (PMID 25613284)
- [Tetradecanoylphorbol Acetate co-treated with Ionomycin] affects the expression of ACLY mRNA (PMID 25613284)
- [Tetradecanoylphorbol Acetate co-treated with Ionomycin] results in increased expression of ACOT13 mRNA (PMID 25613284)
- [Tetradecanoylphorbol Acetate co-treated with Ionomycin] results in increased expression of ACOT7 mRNA (PMID 25613284)
- [Tetradecanoylphorbol Acetate co-treated with Ionomycin] results in increased expression of ACOX1 mRNA (PMID 25613284)
- [Tetradecanoylphorbol Acetate co-treated with Ionomycin] results in decreased expression of ACP2 mRNA (PMID 25613284)
- [Tetradecanoylphorbol Acetate co-treated with Ionomycin] results in increased expression of ACP3 mRNA (PMID 25613284)
- [Tetradecanoylphorbol Acetate co-treated with Ionomycin] results in decreased expression of ACP5 mRNA (PMID 25613284)
- [Tetradecanoylphorbol Acetate co-treated with Ionomycin] results in increased expression of ACP6 mRNA (PMID 25613284)
- [Tetradecanoylphorbol Acetate co-treated with Ionomycin] results in increased expression of ACSBG2 mRNA (PMID 25613284)
- [Tetradecanoylphorbol Acetate co-treated with Ionomycin] results in increased expression of ACSL4 mRNA (PMID 25613284)
- [Tetradecanoylphorbol Acetate co-treated with Ionomycin] results in increased expression of ACSL5 mRNA (PMID 25613284)
- [Tetradecanoylphorbol Acetate co-treated with Ionomycin] results in decreased expression of ACSM1 mRNA (PMID 25613284)
- [Tetradecanoylphorbol Acetate co-treated with Ionomycin] results in decreased expression of ACTA2 mRNA (PMID 25613284)
- [Tetradecanoylphorbol Acetate co-treated with Ionomycin] results in decreased expression of ACTG1 mRNA (PMID 25613284)
- [Tetradecanoylphorbol Acetate co-treated with Ionomycin] results in increased expression of ACTL6A mRNA (PMID 25613284)
- [Tetradecanoylphorbol Acetate co-treated with Ionomycin] affects the expression of ACTN1 mRNA (PMID 25613284)
- [Tetradecanoylphorbol Acetate co-treated with Ionomycin] results in increased expression of ACTR10 mRNA (PMID 25613284)
- [Tetradecanoylphorbol Acetate co-treated with Ionomycin] affects the expression of ACTR1A mRNA (PMID 25613284)
- [Tetradecanoylphorbol Acetate co-treated with Ionomycin] results in decreased expression of ACTR3 mRNA (PMID 25613284)
- [Tetradecanoylphorbol Acetate co-treated with Ionomycin] results in increased expression of ACTR3B mRNA (PMID 25613284)
- [Tetradecanoylphorbol Acetate co-treated with Ionomycin] results in increased expression of ACTR6 mRNA (PMID 25613284)
- [Tetradecanoylphorbol Acetate co-treated with Ionomycin] results in decreased expression of ACVR1 mRNA (PMID 25613284)
- [Tetradecanoylphorbol Acetate co-treated with Ionomycin] results in increased expression of ACYP1 mRNA (PMID 25613284)
- [Tetradecanoylphorbol Acetate co-treated with Ionomycin] results in decreased expression of ACYP2 mRNA (PMID 25613284)
- [Tetradecanoylphorbol Acetate co-treated with Ionomycin] results in decreased expression of ADAM10 mRNA (PMID 25613284)
- [Tetradecanoylphorbol Acetate co-treated with Ionomycin] results in increased expression of ADAM11 mRNA (PMID 25613284)
- [Tetradecanoylphorbol Acetate co-treated with Ionomycin] results in decreased expression of ADAM12 mRNA (PMID 25613284)
- [Tetradecanoylphorbol Acetate co-treated with Ionomycin] results in decreased expression of ADAM15 mRNA (PMID 25613284)
- [Tetradecanoylphorbol Acetate co-treated with Ionomycin] results in decreased expression of ADAM17 mRNA (PMID 25613284)
- [Tetradecanoylphorbol Acetate co-treated with Ionomycin] results in decreased expression of ADAM19 mRNA (PMID 25613284)
- [Tetradecanoylphorbol Acetate co-treated with Ionomycin] results in decreased expression of ADAM8 mRNA (PMID 25613284)
- [Tetradecanoylphorbol Acetate co-treated with Ionomycin] results in decreased expression of ADAM9 mRNA (PMID 25613284)
- [Tetradecanoylphorbol Acetate co-treated with Ionomycin] results in increased expression of ADAMTS1 mRNA (PMID 25613284)
- [Tetradecanoylphorbol Acetate co-treated with Ionomycin] results in decreased expression of ADAMTS17 mRNA (PMID 25613284)
- [Tetradecanoylphorbol Acetate co-treated with Ionomycin] results in decreased expression of ADAMTS2 mRNA (PMID 25613284)
- [Tetradecanoylphorbol Acetate co-treated with Ionomycin] results in decreased expression of ADAR mRNA (PMID 25613284)
- [Tetradecanoylphorbol Acetate co-treated with Ionomycin] results in decreased expression of ADARB1 mRNA (PMID 25613284)
- [Tetradecanoylphorbol Acetate co-treated with Ionomycin] results in increased expression of ADARB2 mRNA (PMID 25613284)
- [Tetradecanoylphorbol Acetate co-treated with Ionomycin] results in increased expression of ADAT2 mRNA (PMID 25613284)
- [Tetradecanoylphorbol Acetate co-treated with Ionomycin] results in decreased expression of ADCY4 mRNA (PMID 25613284)
- [Tetradecanoylphorbol Acetate co-treated with Ionomycin] results in decreased expression of ADD1 mRNA (PMID 25613284)
- [Tetradecanoylphorbol Acetate co-treated with Ionomycin] results in decreased expression of ADD3 mRNA (PMID 25613284)
- [Tetradecanoylphorbol Acetate co-treated with Ionomycin] results in decreased expression of ADGRE2 mRNA (PMID 25613284)
- [Tetradecanoylphorbol Acetate co-treated with Ionomycin] results in decreased expression of ADGRF3 mRNA (PMID 25613284)
- [Tetradecanoylphorbol Acetate co-treated with Ionomycin] results in decreased expression of ADH5 mRNA (PMID 25613284)
- [Tetradecanoylphorbol Acetate co-treated with Ionomycin] results in decreased expression of ADI1 mRNA (PMID 25613284)
- [Tetradecanoylphorbol Acetate co-treated with Ionomycin] results in increased expression of ADNP2 mRNA (PMID 25613284)
- [Tetradecanoylphorbol Acetate co-treated with Ionomycin] results in increased expression of ADO mRNA (PMID 25613284)
- [Tetradecanoylphorbol Acetate co-treated with Ionomycin] results in increased expression of ADORA2A mRNA (PMID 25613284)
- [Tetradecanoylphorbol Acetate co-treated with Ionomycin] results in increased expression of ADORA2B mRNA (PMID 25613284)
- [Tetradecanoylphorbol Acetate co-treated with Ionomycin] results in decreased expression of ADORA3 mRNA (PMID 25613284)
- [Tetradecanoylphorbol Acetate co-treated with Ionomycin] results in increased expression of ADPGK mRNA (PMID 25613284)
- [Tetradecanoylphorbol Acetate co-treated with Ionomycin] results in decreased expression of ADRB2 mRNA (PMID 25613284)
- [Tetradecanoylphorbol Acetate co-treated with Ionomycin] results in increased expression of ADRB3 mRNA (PMID 25613284)
- [Tetradecanoylphorbol Acetate co-treated with Ionomycin] results in increased expression of ADSL mRNA (PMID 25613284)
- [Tetradecanoylphorbol Acetate co-treated with Ionomycin] results in decreased expression of ADSS2 mRNA (PMID 25613284)
- [Tetradecanoylphorbol Acetate co-treated with Ionomycin] results in increased expression of AEBP2 mRNA (PMID 25613284)
- [Tetradecanoylphorbol Acetate co-treated with Ionomycin] results in increased expression of AFF1 mRNA (PMID 25613284)
- [Tetradecanoylphorbol Acetate co-treated with Ionomycin] results in decreased expression of AFG2B mRNA (PMID 25613284)
- [Tetradecanoylphorbol Acetate co-treated with Ionomycin] results in decreased expression of AFTPH mRNA (PMID 25613284)
- [Tetradecanoylphorbol Acetate co-treated with Ionomycin] results in decreased expression of AGA mRNA (PMID 25613284)
- [Tetradecanoylphorbol Acetate co-treated with Ionomycin] results in decreased expression of AGAP2 mRNA (PMID 25613284)
- [Tetradecanoylphorbol Acetate co-treated with Ionomycin] affects the expression of AGAP3 mRNA (PMID 25613284)
- [Tetradecanoylphorbol Acetate co-treated with Ionomycin] results in decreased expression of AGER mRNA (PMID 25613284)
- [Tetradecanoylphorbol Acetate co-treated with Ionomycin] results in increased expression of AGFG1 mRNA (PMID 25613284)
- [Tetradecanoylphorbol Acetate co-treated with Ionomycin] results in decreased expression of AGL mRNA (PMID 25613284)
- [Tetradecanoylphorbol Acetate co-treated with Ionomycin] results in increased expression of AGO2 mRNA (PMID 25613284)
- [Tetradecanoylphorbol Acetate co-treated with Ionomycin] results in increased expression of AGO3 mRNA (PMID 25613284)
- [Tetradecanoylphorbol Acetate co-treated with Ionomycin] results in decreased expression of AGO4 mRNA (PMID 25613284)
- [Tetradecanoylphorbol Acetate co-treated with Ionomycin] results in increased expression of AGPAT4 mRNA (PMID 25613284)
- [Tetradecanoylphorbol Acetate co-treated with Ionomycin] results in increased expression of AGPAT5 mRNA (PMID 25613284)
- [Tetradecanoylphorbol Acetate co-treated with Ionomycin] affects the expression of AGRP mRNA (PMID 25613284)
- [Tetradecanoylphorbol Acetate co-treated with Ionomycin] results in increased expression of AGTR1 mRNA (PMID 25613284)
- [Tetradecanoylphorbol Acetate co-treated with Ionomycin] results in increased expression of AHCTF1 mRNA (PMID 25613284)
- [Tetradecanoylphorbol Acetate co-treated with Ionomycin] results in increased expression of AHCY mRNA (PMID 25613284)
- [Tetradecanoylphorbol Acetate co-treated with Ionomycin] results in increased expression of AHCYL1 mRNA (PMID 25613284)
- [Tetradecanoylphorbol Acetate co-treated with Ionomycin] results in increased expression of AHR mRNA (PMID 25613284)
- [Tetradecanoylphorbol Acetate co-treated with Ionomycin] results in increased expression of AHSA2P mRNA (PMID 25613284)
- [Tetradecanoylphorbol Acetate co-treated with Ionomycin] results in decreased expression of AICDA mRNA (PMID 25613284)
- [Tetradecanoylphorbol Acetate co-treated with Ionomycin] results in decreased expression of AIF1 mRNA (PMID 25613284)
- [Tetradecanoylphorbol Acetate co-treated with Ionomycin] results in increased expression of AIFM1 mRNA (PMID 25613284)
- [Tetradecanoylphorbol Acetate co-treated with Ionomycin] results in increased expression of AIMP1 mRNA (PMID 25613284)
- [Tetradecanoylphorbol Acetate co-treated with Ionomycin] results in increased expression of AIMP2 mRNA (PMID 25613284)
- [Tetradecanoylphorbol Acetate co-treated with Ionomycin] results in decreased expression of AK1 mRNA (PMID 25613284)
- [Tetradecanoylphorbol Acetate co-treated with Ionomycin] results in decreased expression of AK3 mRNA (PMID 25613284)
- [Tetradecanoylphorbol Acetate co-treated with Ionomycin] results in decreased expression of AKAP13 mRNA (PMID 25613284)
- [Tetradecanoylphorbol Acetate co-treated with Ionomycin] results in increased expression of AKR1B1 mRNA (PMID 25613284)
- [Tetradecanoylphorbol Acetate co-treated with Ionomycin] results in decreased expression of AKR1B10 mRNA (PMID 25613284)
- [Tetradecanoylphorbol Acetate co-treated with Ionomycin] results in decreased expression of AKT3 mRNA (PMID 25613284)
- [Tetradecanoylphorbol Acetate co-treated with Ionomycin] results in decreased expression of AKTIP mRNA (PMID 25613284)
- [Tetradecanoylphorbol Acetate co-treated with Ionomycin] results in increased expression of ALAD mRNA (PMID 25613284)
- [Tetradecanoylphorbol Acetate co-treated with Ionomycin] results in increased expression of ALAS1 mRNA (PMID 25613284)
- [Tetradecanoylphorbol Acetate co-treated with Ionomycin] affects the expression of ALCAM mRNA (PMID 25613284)
- [Tetradecanoylphorbol Acetate co-treated with Ionomycin] results in decreased expression of ALDH1A1 mRNA (PMID 25613284)
- [Tetradecanoylphorbol Acetate co-treated with Ionomycin] results in increased expression of ALDH1A2 mRNA (PMID 25613284)
- [Tetradecanoylphorbol Acetate co-treated with Ionomycin] results in decreased expression of ALDH2 mRNA (PMID 25613284)
- [Tetradecanoylphorbol Acetate co-treated with Ionomycin] results in decreased expression of ALDH3A2 mRNA (PMID 25613284)
- [Tetradecanoylphorbol Acetate co-treated with Ionomycin] results in decreased expression of ALDH5A1 mRNA (PMID 25613284)
- [Tetradecanoylphorbol Acetate co-treated with Ionomycin] results in decreased expression of ALDH6A1 mRNA (PMID 25613284)
- [Tetradecanoylphorbol Acetate co-treated with Ionomycin] results in decreased expression of ALDH9A1 mRNA (PMID 25613284)
- [Tetradecanoylphorbol Acetate co-treated with Ionomycin] results in increased expression of ALG10 mRNA (PMID 25613284)
- [Tetradecanoylphorbol Acetate co-treated with Ionomycin] results in increased expression of ALG11 mRNA (PMID 25613284)
- [Tetradecanoylphorbol Acetate co-treated with Ionomycin] results in decreased expression of ALG5 mRNA (PMID 25613284)
- [Tetradecanoylphorbol Acetate co-treated with Ionomycin] results in decreased expression of ALG8 mRNA (PMID 25613284)
- [Tetradecanoylphorbol Acetate co-treated with Ionomycin] results in increased expression of ALKBH8 mRNA (PMID 25613284)
- [Tetradecanoylphorbol Acetate co-treated with Ionomycin] results in decreased expression of ALOX5 mRNA (PMID 25613284)
- [Tetradecanoylphorbol Acetate co-treated with Ionomycin] results in decreased expression of ALOX5AP mRNA (PMID 25613284)
- [Tetradecanoylphorbol Acetate co-treated with Ionomycin] results in decreased expression of AMACR mRNA (PMID 25613284)
- [Tetradecanoylphorbol Acetate co-treated with Ionomycin] results in decreased expression of AMBRA1 mRNA (PMID 25613284)
- [Tetradecanoylphorbol Acetate co-treated with Ionomycin] results in increased expression of AMIGO3 mRNA (PMID 25613284)
- [Tetradecanoylphorbol Acetate co-treated with Ionomycin] results in increased expression of AMMECR1L mRNA (PMID 25613284)
- [Tetradecanoylphorbol Acetate co-treated with Ionomycin] results in decreased expression of AMN1 mRNA (PMID 25613284)
- [Tetradecanoylphorbol Acetate co-treated with Ionomycin] results in increased expression of AMZ2 mRNA (PMID 25613284)
- [Tetradecanoylphorbol Acetate co-treated with Ionomycin] results in increased expression of ANAPC1 mRNA (PMID 25613284)
- [Tetradecanoylphorbol Acetate co-treated with Ionomycin] results in increased expression of ANAPC10 mRNA (PMID 25613284)
- [Tetradecanoylphorbol Acetate co-treated with Ionomycin] results in decreased expression of ANAPC13 mRNA (PMID 25613284)
- [Tetradecanoylphorbol Acetate co-treated with Ionomycin] results in decreased expression of ANAPC16 mRNA (PMID 25613284)
- [Tetradecanoylphorbol Acetate co-treated with Ionomycin] results in decreased expression of ANGEL2 mRNA (PMID 25613284)
- [Tetradecanoylphorbol Acetate co-treated with Ionomycin] results in decreased expression of ANGPT1 mRNA (PMID 25613284)
- [Tetradecanoylphorbol Acetate co-treated with Ionomycin] results in decreased expression of ANGPT4 mRNA (PMID 25613284)
- [Tetradecanoylphorbol Acetate co-treated with Ionomycin] results in decreased expression of ANGPTL1 mRNA (PMID 25613284)
- [Tetradecanoylphorbol Acetate co-treated with Ionomycin] results in decreased expression of ANGPTL4 mRNA (PMID 25613284)
- [Tetradecanoylphorbol Acetate co-treated with Ionomycin] results in decreased expression of ANKFY1 mRNA (PMID 25613284)
- [Tetradecanoylphorbol Acetate co-treated with Ionomycin] results in increased expression of ANKH mRNA (PMID 25613284)
- [Tetradecanoylphorbol Acetate co-treated with Ionomycin] results in decreased expression of ANKMY2 mRNA (PMID 25613284)
- [Tetradecanoylphorbol Acetate co-treated with Ionomycin] results in decreased expression of ANKRD11 mRNA (PMID 25613284)
- [Tetradecanoylphorbol Acetate co-treated with Ionomycin] affects the expression of ANKRD12 mRNA (PMID 25613284)
- [Tetradecanoylphorbol Acetate co-treated with Ionomycin] results in decreased expression of ANKRD13A mRNA (PMID 25613284)
- [Tetradecanoylphorbol Acetate co-treated with Ionomycin] results in increased expression of ANKRD13B mRNA (PMID 25613284)
- [Tetradecanoylphorbol Acetate co-treated with Ionomycin] results in decreased expression of ANKRD26 mRNA (PMID 25613284)
- [Tetradecanoylphorbol Acetate co-treated with Ionomycin] results in decreased expression of ANKRD27 mRNA (PMID 25613284)
- [Tetradecanoylphorbol Acetate co-treated with Ionomycin] results in increased expression of ANKRD28 mRNA (PMID 25613284)
- [Tetradecanoylphorbol Acetate co-treated with Ionomycin] results in decreased expression of ANKRD33B mRNA (PMID 25613284)
- [Tetradecanoylphorbol Acetate co-treated with Ionomycin] results in increased expression of ANKRD40 mRNA (PMID 25613284)
- [Tetradecanoylphorbol Acetate co-treated with Ionomycin] results in decreased expression of ANKRD44 mRNA (PMID 25613284)
- [Tetradecanoylphorbol Acetate co-treated with Ionomycin] results in decreased expression of ANKRD50 mRNA (PMID 25613284)
- [Tetradecanoylphorbol Acetate co-treated with Ionomycin] results in decreased expression of ANKRD54 mRNA (PMID 25613284)
- [Tetradecanoylphorbol Acetate co-treated with Ionomycin] results in increased expression of ANKS3 mRNA (PMID 25613284)
- [Tetradecanoylphorbol Acetate co-treated with Ionomycin] results in increased expression of ANLN mRNA (PMID 25613284)
- [Tetradecanoylphorbol Acetate co-treated with Ionomycin] results in decreased expression of ANO10 mRNA (PMID 25613284)
- [Tetradecanoylphorbol Acetate co-treated with Ionomycin] results in increased expression of ANO3 mRNA (PMID 25613284)
- [Tetradecanoylphorbol Acetate co-treated with Ionomycin] results in increased expression of ANP32E mRNA (PMID 25613284)
- [Tetradecanoylphorbol Acetate co-treated with Ionomycin] results in decreased expression of ANTXR2 mRNA (PMID 25613284)
- [Tetradecanoylphorbol Acetate co-treated with Ionomycin] affects the expression of ANXA1 mRNA (PMID 25613284)
- [Tetradecanoylphorbol Acetate co-treated with Ionomycin] results in decreased expression of ANXA11 mRNA (PMID 25613284)
- [Tetradecanoylphorbol Acetate co-treated with Ionomycin] results in decreased expression of ANXA2 mRNA (PMID 25613284)
- [Tetradecanoylphorbol Acetate co-treated with Ionomycin] results in decreased expression of ANXA3 mRNA (PMID 25613284)
- [Tetradecanoylphorbol Acetate co-treated with Ionomycin] results in decreased expression of ANXA4 mRNA (PMID 25613284)
- [Tetradecanoylphorbol Acetate co-treated with Ionomycin] results in increased expression of ANXA5 mRNA (PMID 25613284)
- [Tetradecanoylphorbol Acetate co-treated with Ionomycin] results in decreased expression of ANXA6 mRNA (PMID 25613284)
- [Tetradecanoylphorbol Acetate co-treated with Ionomycin] results in decreased expression of ANXA7 mRNA (PMID 25613284)
- [Tetradecanoylphorbol Acetate co-treated with Ionomycin] results in increased expression of ANXA8 mRNA (PMID 25613284)
- [Tetradecanoylphorbol Acetate co-treated with Ionomycin] results in decreased expression of AOAH mRNA (PMID 25613284)
- [Tetradecanoylphorbol Acetate co-treated with Ionomycin] results in decreased expression of AOX1 mRNA (PMID 25613284)
- [Tetradecanoylphorbol Acetate co-treated with Ionomycin] results in decreased expression of AP1G2 mRNA (PMID 25613284)
- [Tetradecanoylphorbol Acetate co-treated with Ionomycin] results in increased expression of AP1S2 mRNA (PMID 25613284)
- [Tetradecanoylphorbol Acetate co-treated with Ionomycin] results in decreased expression of AP3B1 mRNA (PMID 25613284)
- [Tetradecanoylphorbol Acetate co-treated with Ionomycin] results in decreased expression of AP4M1 mRNA (PMID 25613284)
- [Tetradecanoylphorbol Acetate co-treated with Ionomycin] results in decreased expression of AP5S1 mRNA (PMID 25613284)
- [Tetradecanoylphorbol Acetate co-treated with Ionomycin] results in decreased expression of APAF1 mRNA (PMID 25613284)
- [Tetradecanoylphorbol Acetate co-treated with Ionomycin] affects the expression of APBB1IP mRNA (PMID 25613284)
- [Tetradecanoylphorbol Acetate co-treated with Ionomycin] results in decreased expression of APBB3 mRNA (PMID 25613284)
- [Tetradecanoylphorbol Acetate co-treated with Ionomycin] results in increased expression of APC mRNA (PMID 25613284)
- [Tetradecanoylphorbol Acetate co-treated with Ionomycin] results in decreased expression of APCDD1 mRNA (PMID 25613284)
- [Tetradecanoylphorbol Acetate co-treated with Ionomycin] results in increased expression of APEX1 mRNA (PMID 25613284)
- [Tetradecanoylphorbol Acetate co-treated with Ionomycin] results in increased expression of APEX2 mRNA (PMID 25613284)
- [Tetradecanoylphorbol Acetate co-treated with Ionomycin] results in decreased expression of APH1A mRNA (PMID 25613284)
- [Tetradecanoylphorbol Acetate co-treated with Ionomycin] results in decreased expression of APH1B mRNA (PMID 25613284)
- [Tetradecanoylphorbol Acetate co-treated with Ionomycin] affects the expression of APIP mRNA (PMID 25613284)
- [Tetradecanoylphorbol Acetate co-treated with Ionomycin] results in decreased expression of APLF mRNA (PMID 25613284)
- [Tetradecanoylphorbol Acetate co-treated with Ionomycin] results in decreased expression of APLP2 mRNA (PMID 25613284)
- [Tetradecanoylphorbol Acetate co-treated with Ionomycin] results in increased expression of APMAP mRNA (PMID 25613284)
- [Tetradecanoylphorbol Acetate co-treated with Ionomycin] results in decreased expression of APOBEC1 mRNA (PMID 25613284)
- [Tetradecanoylphorbol Acetate co-treated with Ionomycin] results in increased expression of APOH mRNA (PMID 25613284)
- [Tetradecanoylphorbol Acetate co-treated with Ionomycin] results in decreased expression of APOM mRNA (PMID 25613284)
- [Tetradecanoylphorbol Acetate co-treated with Ionomycin] results in decreased expression of APPL2 mRNA (PMID 25613284)
- [Tetradecanoylphorbol Acetate co-treated with Ionomycin] results in increased expression of AQP3 mRNA (PMID 25613284)
- [Tetradecanoylphorbol Acetate co-treated with Ionomycin] results in decreased expression of AR mRNA (PMID 25613284)
- [Tetradecanoylphorbol Acetate co-treated with Ionomycin] results in decreased expression of ARAP2 mRNA (PMID 25613284)
- [Tetradecanoylphorbol Acetate co-treated with Ionomycin] results in decreased expression of ARAP3 mRNA (PMID 25613284)
- [Tetradecanoylphorbol Acetate co-treated with Ionomycin] results in decreased expression of ARB2A mRNA (PMID 25613284)
- [Tetradecanoylphorbol Acetate co-treated with Ionomycin] results in increased expression of AREG mRNA (PMID 25613284)
- [Tetradecanoylphorbol Acetate co-treated with Ionomycin] results in decreased expression of ARF3 mRNA (PMID 25613284)
- [Tetradecanoylphorbol Acetate co-treated with Ionomycin] results in increased expression of ARF6 mRNA (PMID 25613284)
- [Tetradecanoylphorbol Acetate co-treated with Ionomycin] results in decreased expression of ARFGEF2 mRNA (PMID 25613284)
- [Tetradecanoylphorbol Acetate co-treated with Ionomycin] results in increased expression of ARG1 mRNA (PMID 25613284)
- [Tetradecanoylphorbol Acetate co-treated with Ionomycin] results in increased expression of ARG2 mRNA (PMID 25613284)
- [Tetradecanoylphorbol Acetate co-treated with Ionomycin] results in increased expression of ARGLU1 mRNA (PMID 25613284)
- [Tetradecanoylphorbol Acetate co-treated with Ionomycin] results in decreased expression of ARHGAP10 mRNA (PMID 25613284)
- [Tetradecanoylphorbol Acetate co-treated with Ionomycin] affects the expression of ARHGAP11A mRNA (PMID 25613284)
- [Tetradecanoylphorbol Acetate co-treated with Ionomycin] results in decreased expression of ARHGAP15 mRNA (PMID 25613284)
